FAS (Fas (TNF receptor superfamily, member 6))
Signalling relations curated in SPIKE. Organism: Homo sapiens.

- Member of: DISC (complex); pid_m_201618_FASLG/FAS/FADD/FAF1/Caspase 10 (complex); pid_m_201619_FASLG/FAS/FADD/FAF1/Caspase 8 (complex)
- Upstream: STAT1 activates (+) FAS by transcription regulation [Youlyouz-Marfak 2008, PMID 17992189]
- Upstream: NFkB activates (+) FAS by transcription regulation [Kimura 2003, PMID 12761580]
- Upstream: TP73 activates (+) FAS by transcription regulation [Bitomsky 2009, PMID 19788416]
- Upstream: TP63 activates (+) FAS by transcription regulation [Gressner 2005, PMID 15944736]
- Upstream: YY1 inhibits (-) FAS by transcription regulation [Jeannin 2008, PMID 18495079]
- Upstream: TP53 activates (+) FAS by transcription regulation [Muller M 1998, PMID 9841917]
- Upstream: FASLG activates (+) FAS by physical interaction [Starling 1997, PMID 9126929] [Schneider 1997, PMID 9228058]
- Upstream: PTPN13 inhibits (-) FAS by transcription regulation [Jin 2005, PMID 15725726]
- Downstream: FAS activates (+) CASP8AP2 by physical interaction [Imai 1999, PMID 10235259]
- Downstream: FAS activates (+) DAXX by physical interaction [Chang 1998, PMID 9743501]
- Downstream: FAS activates (+) FADD by physical interaction [Huang 1996, PMID 8967952] [Boldin 1995, PMID 7536190] [Chinnaiyan 1995, PMID 7538907]
- Interacts with: RIF1 (Y2H) [PMID 17145710]; CASP8 (Y2H) [PMID 16498403, 17145710]; NDRG1 (IP) [PMID 17220478]; LCK (IP) [PMID 16189514]; ERG28 (IP) [PMID 16169070]; CASP10 (Y2H) [PMID 17145710]; CALM1 (Y2H) [PMID 17145710]; PDCD6 (IP) [PMID 16189514]; EWSR1 (Y2H) [PMID 16189514]; FADD (IP) [PMID 7538907, 16189514]; MAP3K3 [PMID 14743216]; MAP3K1 [PMID 14743216]; FYN (IP) [PMID 16713569, 17159908]; FASLG (Y2H) [PMID 17145710]; NFKB2 [PMID 14743216]; IKBKG [PMID 14743216]; CCR5 (Y2H) [PMID 17145710]; RIPK1 (Y2H) [PMID 17145710]; EEF1A1 (IP) [PMID 16169070]; CRMP1 (IP) [PMID 16169070]; FAIM2 (IP) [PMID 16189514]; SUMO1 (IP) [PMID 16189514]; UBE2I (IP) [PMID 16713569]; LRIF1 (Y2H) [PMID 16169070]